A KEGG ortholog group

Pathways:
* Protein processing in endoplasmic reticulum (map04141)

Name of this ortholog: homocysteine-responsive endoplasmic reticulum-resident ubiquitin-like domain member 1 protein
KEGG ortholog K14027
Symbol: HERPUD1, HERP

Genes in model organisms:
* Homo sapiens (human): HERPUD1
* Mus musculus (house mouse): Herpud1
* Rattus norvegicus (rat): Herpud1
* Danio rerio (zebrafish): herpud1

References:
* Schulze A et al. The ubiquitin-domain protein HERP forms a complex with components of the endoplasmic reticulum associated degradation pathway. J Mol Biol 354:1021-7 (2005) doi:10.1016/j.jmb.2005.10.020
